Pathway figure: Gene Editing of Hematopoietic Stem Cells: Hopes and Hurdles Toward Clinical Translation
Paper: Gene Editing of Hematopoietic Stem Cells: Hopes and Hurdles Toward Clinical Translation. Samuele Ferrari, et al. Front Genome Ed. 2021;3:618378. PMC8525369, F1
Automatic matches of the figure's words to Homo sapiens gene names (unchecked): CCR5, FANCA, BCL11A, CYBB, WAS, AAVS1
Automatic matches of the figure's words to Mus musculus gene names (unchecked): Ccr5, Fanca, Bcl11a, act, Hba, Cybb, Was

Caption: Schematic of the main DNA double strand break repair mechanisms in human cells and their possible applications for targeted genome editing. NHEJ pathway engagement may be exploited for knocking-out a gene, correcting a gene by restoring its open reading frame (ORF), inserting a targeted deletion. HDR pathway engagement may be exploited for gene correction of point or multiple mutations, gene addition in a safe harbor locus or targeted transgene expression using endogenous regulatory elements. Mut. GOI, Mutated Gene Of Interest.
